Organism: Homo sapiens
Assembly: Homotetramer

Components:
3',5'-cyclic AMP (CHEBI:17489), 4 copies
HCN1 (Potassium/sodium hyperpolarization-activated cyclic nucleotide-gated channel 1, UniProt O60741), 4 copies

Ligands: Sodium ion (Na+, CHEBI:29101); Potassium ion (K+, CHEBI:29103)
Disease: Epilepsy [EFO:0000474]: A disorder characterized by recurrent seizures. Loss of HCN1 results in increased generation of dendritic Ca2+ spikes by backpropagating action potentials and high-frequency burst firing.
Rhea reactions: RHEA:29463, RHEA:34963
Reactome: R-HSA-977551
PDB structures: 8t4y, 8uc8, 9bc6, 9bc7, 5u6o, 6uqg, 8t4m, 6uqf, 8t50, 8uc7
Evidence: biological system reconstruction evidence based on orthology evidence used in manual assertion (ECO:0005544)
References: PMID 22006928, PMID 21358644, PMID 25580535, PMID 19555650, PMID 19181406, PMID 17178405, PMID 39085604

Complex: HCN1 channel complex
Complex Portal accession: CPX-261
Also called: K+/Na+ hyperpolarization-activated cyclic nucleotide-gated channel 1 complex; Potassium/sodium hyperpolarization-activated cyclic nucleotide-gated channel 1 complex

Hyperpolarization-activated cyclic nucleotide-gated (HCN) ion channel that is dually activated by hyperpolarization and binding of cAMP to their cyclic nucleotide binding domain (CNBD) thereby releasing the tonic inhibition exerted by the cytoplasmic CNBD on the channel pore. Contrary to other HCN channels, HCN1 CNBD tetramerises at basal cAMP concentrations and therefore only exhibits a moderate response to cAMP binding. Located presynaptically. Exhibits weak selectivity for potassium over sodium ions and contributes to the native pacemaker currents in heart (If) and in neurons (Ih). Contrary to other ion-gated channels, HCN channels do not require an accessory unit but depolarisation activity is affected by optional accessory proteins such as TRIP8b (PEX5L, Q8IYB4) or lipids such as phosphatidylinositol-4,5-biphosphate.

Properties: Each HCN1 subunit contains a transmembrane domain (TMD), similar to other voltage-gated K+ channels, and a C-terminal cyclic nucleotide binding domain (CNBD). Tetramerisation and cAMP binding is both facilitated through the C-terminal linker (between the last TMD and the CNBD) and the CNBD itself.

Gene Ontology: channel activity (GO:0015267); intracellular cAMP activated cation channel activity (GO:0005222); inward rectifier potassium channel activity (GO:0005242); regulation of heart rate by cardiac conduction (GO:0086091); cellular response to cAMP (GO:0071320); regulation of membrane depolarization (GO:0003254); voltage-gated sodium channel activity (GO:0005248); negative regulation of synaptic transmission, glutamatergic (GO:0051967); HCN channel complex (GO:0098855); regulation of SA node cell action potential (GO:0098907); potassium ion import across plasma membrane (GO:1990573); sodium ion import across plasma membrane (GO:0098719)